(S)-3-Hydroxyacyl-CoA (cpd11718) in ModelSEED biochemistry

formula C24H35N7O18P3RS, charge -4, mass 836.0; SMILES *[C@H](O)CC(=O)SCCNC(=O)CCNC(=O)[C@H](O)C(C)(C)COP(=O)([O-])OP(=O)([O-])OC[C@H]1O[C@@H](n2cnc3c(N)ncnc32)[C@H](O)[C@@H]1OP(=O)([O-])[O-]

Synonyms: (3S)-3-Hydroxyacyl-CoA; (3S)-short-chain hydroxy fatty acyl-CoA(4-); a (3S)-3-hydroxyacyl-CoA; a long-chain (3S)-3-hydroxy fatty acyl-CoA; a short-chain (3S)-3-hydroxyacyl-CoA

KEGG C00640; MetaCyc 3S-S-3-hydroxyacyl-CoAs; ChEBI 136757, 136760; BiGG 3hacoa

Consumed in:
- NAD + (S)-3-Hydroxyacyl-CoA <=> NADH + H+ + 3-Oxoacyl-CoA (rxn06037, EC 1.1.1.-, 1.1.1.211)
- (S)-3-Hydroxyacyl-CoA <=> H2O + trans-2-Enoyl-CoA (rxn06216, EC 4.2.1.-, 4.2.1.134)
- (S)-3-Hydroxyacyl-CoA <=> H2O + trans-3-Enoyl-CoA (rxn07234, EC 4.2.1.17)
- (S)-3-Hydroxyacyl-CoA <=> H2O + Dehydroacyl-CoA (rxn53345)